Pathway figure: Toremifene metabolic pathway
Paper: Treating ER-positive breast cancer: a review of the current FDA-approved SERMs and SERDs and their mechanisms of action. Nayoung Kim, et al. Oncol Rev. 2025;19(NA). PMC12018393, F6
Possible Homo sapiens genes, matched automatically to the figure's text: CYP3A4, CYP3A5, CYP2D6, CYP2C9

Caption: Toremifene metabolic pathway. The major circulating metabolite of toremifene, N-desmethyl (NDM) toremifene, is highlighted in red while the primary active metabolite of tamoxifen, 4OH-NDM-toremifene, is highlighted in blue. 4-hydroxy (4-OH) toremifene, another metabolite, is also shown. The key cytochrome P450 (CYP) enzymes involved in toremifene metabolism are noted alongside other cytochrome P450 isoenzymes. The conversion of toremifene into NDM-toremifene occurs primarily via CYP3A4, with CYP3A5 and CYP2D6 also contributing to a lesser extent. NDM-toremifene is converted into its secondary metabolite, 4OH-NDM-toremifene, through the CYP2D6 and CYP2C9 isozymes. Further, toremifene is converted to 4OH-toremifene mainly via CYP2C9, with CYP2D6 contributing a minor role. The CYP3A4 is the main isozyme in converting 4OH-toremifene into 4OH-NDM-toremifene, with CYP2D6 and CYP2C9 also involved to a lesser degree. 4OH-toremifene and 4OH-NDM-toremifene are converted into excretable forms through sulfotransferase and UDP-glucuronosyltransferase enzymes (100, 117, 118, 122, 123)
